Subunit: KDM6B
Organism: Homo sapiens

Complexes listed under this subunit:
KDM6B x2 [PDB; PDB:4ask, PDB:5fp3, PDB:2xxz, PDB:2xue]